Possible Homo sapiens genes, matched automatically to the figure's text: GABPA, NFE2L2, PIK3CA, PIK3CB, PIK3CD, PIK3CG, PIK3R3, PIK3R4, PIK3R5, PIK3R6, PIK3R1, PIK3R2, AKT1, AKT2, AKT3, RPS6KB1, RPS6KB2, HDAC2, JUN, HDAC6

Caption: A proposed corticosteroid re‐sensitization mechanism of andrographolide in COPD. Cigarette smoke down‐regulates Nrf2 level, up‐regulates c‐Jun expression, and stimulates PI3K/Akt/p706K signalling pathway, which leads to reduction of HDAC2 level, resulting in corticosteroid resistance in COPD. Andrographolide up‐regulates Nrf2 expression, reduces c‐Jun level, and blocks PI3K/Akt/p70S6K signalling pathway, resulting in restoration of HDAC2 level in COPD. HDAC2: histone deacetylase‐2; Nrf2: nuclear factor erythroid 2‐related factor 2; PI3K: phosphoinositide‐3‐kinase; p70S6K: p70 S6 kinase
Paper: Restoration of HDAC2 and Nrf2 by andrographolide overcomes corticosteroid resistance in chronic obstructive pulmonary disease. Wupeng Liao, et al. Br J Pharmacol. 2020 Aug;177(16):3662-3673. PMC7393195, F6
Pathway figure: Restoration of HDAC2 and Nrf2 by andrographolide overcomes corticosteroid resistance in chronic obstructive pulmonary disease
